SynGO synapse annotation of Cdh10
GO-CAM causal activity model. Organism: Rattus norvegicus.
Rationale: Results: "Cadherin-10 is localized to excitatory and inhibitory pre- and post-synaptic sites" - Literal "To assess pre- vs. post-synaptic location of cadherin-10, we performed immunogold-EM, which showed cadherin-10 labeling was both at the presynaptic active zone and the PSD of excitatory synapses (Fig. 2A). Double labeling for the inhibitory neurotransmitter GABA revealed that cadherin-10 gold particles were also present pre- and postsynaptically at inhibitory synapses" 30/12/2017 Pim - Based on the known transmembrane topology of the protein, the "integral component of ... membrane" term was chosen.. Experimental description: Materials and Methods: "Cortical slice preparation and imaging: Male Sprague-Dawley rats were deeply anesthetized...."

Annotated activities:
1. activity of Cdh10 [PMID 29030434]
   occurs in: presynaptic active zone membrane (part of GABA-ergic synapse (part of neocortex)) [PMID 29030434]

2. activity of Cdh10 [PMID 29030434]
   occurs in: presynaptic active zone membrane (part of glutamatergic synapse (part of neocortex)) [PMID 29030434]

Gene products: Cdh10